Organism: Burkholderia cenocepacia (strain HI2424)

Member: S-adenosylmethionine:tRNA ribosyltransferase-isomerase, gene queA (Bcen2424_0723), UniProt A0K4P9, EC 2.4.99.17
  7-aminomethyl-7-carbaguanosine(34) in tRNA + S-adenosyl-L-methionine = epoxyqueuosine(34) in tRNA + adenine + L-methionine + 2 H(+) [RHEA:32155]
  Location: Cytoplasm
  Function: Transfers and isomerizes the ribose moiety from AdoMet to the 7-aminomethyl group of 7-deazaguanine (preQ1-tRNA) to give epoxyqueuosine (oQ-tRNA).
  Evidence for the pathway: by sequence model
Member: NADPH-dependent 7-cyano-7-deazaguanine reductase, gene queF (Bcen2424_2737), UniProt A0KAG0, EC 1.7.1.13
  7-aminomethyl-7-carbaguanine + 2 NADP(+) = 7-cyano-7-carbaguanine + 2 NADPH + 3 H(+) [RHEA:13409]
  Location: Cytoplasm
  Evidence for the pathway: by sequence model

Pathway: tRNA-queuosine biosynthesis (trna modification) in Burkholderia cenocepacia (strain HI2424).
